Reaction: NAD+ + Coenzyme A + 4-Methylthio-2-oxobutanoate <-> NADH + H+ + CO2 + 3-Methylthiopropanoyl-CoA (SABIO-RK)
MetaNetX Reaction: MNXR133737

Azotobacter vinelandii: dihydrolipoyl dehydrogenase (EC 1.2.4.2 2.3.1.61 1.8.1.4), sucA (P20707), sucB (P20708), P18925, sucB (P20708). Source: Kinetic properties of the 2-oxoglutarate dehydrogenase complex from Azotobacter vinelandii. Evidence for the formation of a precatalytic complex with 2-oxoglutarate (PMID 10848975).
  Coenzyme A + 4-Methylthio-2-oxobutanoate + NAD+ => CO2 + NADH + 3-Methylthiopropanoyl-CoA; Vmax 2.333e-07 ± 3.333e-08 mol s^-1 g^-1, concentration(Coenzyme A) 5e-05 M, concentration(Enzyme) 0.03 to 0.07 mg/ml, concentration(4-Methylthio-2-oxobutanoate) 0.01 M, concentration(NAD+) 0.0025 M